SynGO synapse annotation of Scamp1
Organism: Rattus norvegicus
Type: Gene Ontology causal activity model
Rationale: In this study, Brand et al. used subcellular fractionation and immunocytochemistry to localize SCAMP 1 (SCAMP 37). SCAMP1 colocalizes with synaptophysin (synaptic vesicle marker). However, in comparison to other synaptic vesicle marker proteins, SCAMP 1 is much more broadly distributed within neurons as immunoreactivity was also detected in cell bodies and dendrites of Purkinje cells. 5/2/2018 PIm - Based on the known transmembrane topology of the protein, the "integral component of ... membrane" term was chosen.. Experimental description: Fractions enriched in synaptic vesicles derived from rat brain were further fractionated by velocity sedimentation on glycerol gradients.
Gene products: Scamp1

Annotated activities:
1. activity of Scamp1 [cell fractionation, confocal microscopy, immunodetection assay, qualitative western immunoblotting: PMID 8404846]
   occurs in: synaptic vesicle membrane (part of brain) [PMID 8404846]

2. activity of Scamp1 [cell fractionation, confocal microscopy, immunodetection assay, qualitative western immunoblotting: PMID 8404846]
   occurs in: synaptic vesicle membrane (part of cerebellum) [PMID 8404846]